ATG4D: innate immunity interactions
Curated in InnateDB. Organism: Homo sapiens.

Cleavage reaction involving ATG4D and CASP3 (cleavage reaction; CASP3 as enzyme, ATG4D as enzyme target). protease assay, PMID 19549685
Cleavage reaction involving ATG4D and CASP8 (cleavage reaction; CASP8 as enzyme, ATG4D as enzyme target). protease assay, PMID 19549685